Gcnt4 (MGI:MGI:2684919)
GO-CAM causal activity model. Organism: Mus musculus.

Annotated activities:
- Gcnt4 acts causally upstream of or within thyroid hormone metabolic process [mutant phenotype: PMID 19349303]
- Gcnt4 acts causally upstream of or within inter-male aggressive behavior [mutant phenotype: PMID 19349303]
- Gcnt4 acts causally upstream of or within homeostasis of number of cells (acts on population of neutrophil) [mutant phenotype: PMID 19349303]
- Gcnt4 acts causally upstream of or within tissue morphogenesis [mutant phenotype: PMID 19349303]
- Gcnt4 acts causally upstream of or within kidney morphogenesis [genetic interaction: PMID 19349303]